Reaction: (R)-lipoamide (MNXM1024) + H(+) (MNXM1) + 4-methyl-2-oxopentanoate (MNXM404) = CO2 (MNXM13) + S(8)-(3-methylbutanoyl)dihydrolipoamide (MNXM730792)
Mass and charge balanced.
Compounds:
- (R)-lipoamide (MNXM1024; chebi:83094), C8H15NOS2, charge 0, SMILES NC(=O)CCCC[C@@H]1CCSS1
- H(+) (MNXM1; mnx:PROTON), H, charge 1, SMILES [H+]
- 4-methyl-2-oxopentanoate (MNXM404; chebi:17865), C6H9O3, charge -1, SMILES CC(C)CC(=O)C(=O)[O-]
- CO2 (MNXM13; chebi:16526), CO2, charge 0, SMILES O=C=O
- S(8)-(3-methylbutanoyl)dihydrolipoamide (MNXM730792; chebi:27462), C13H25NO2S2, charge 0, SMILES CC(C)CC(=O)SCCC(S)CCCCC(N)=O

The same reaction in each source database:
- BiGG: CO2 CO2 + S-(3-Methylbutanoyl)-dihydrolipoamide = 4-Methyl-2-oxopentanoate + H+ + Lipoamide C8H15NOS2
- ModelSEED: H+ + 4MOP + Lipoamide = CO2 + S-(3-Methylbutanoyl)-dihydrolipoamide
- VMH: h + lipoamide + 4-methyl-2-oxopentanoate => Carbon dioxide + S-(3-Methylbutanoyl)-dihydrolipoamide
- VMH: h + 4-methyl-2-oxopentanoate + lipoamide => Carbon dioxide + S-(3-Methylbutanoyl)-dihydrolipoamide

Names: 4-methyl-2-oxopentanoate:[dihydrolipoyllysine-residue (2-methylpropanoyl)transferase] lipoyllysine 2-oxidoreductase (decarboxylating, acceptor-2-methylpropanoylating); 4-Methyl-2-oxopentanoate:lipoamide oxidoreductase(decarboxylating and acceptor-2-methylpropanoylating); (2-methylpropanoyl)transferase] lipoyllysine 2-oxidoreductase; (decarboxylating, acceptor-2-methylpropanoylating); 4-methyl-2-oxopentanoate:[dihydrolipoyllysine-residue; 4M2OPLOXRD; 3-methyl-2-oxobutanoate dehydrogenase (2-methylpropanoyl-transferring)
EC numbers: 1.2.4.4 (3-methyl-2-oxobutanoate dehydrogenase (2-methylpropanoyl-transferring))
Source identifiers: BiGG r0386, ModelSEED rxn01245, VMH 4MOPOX, VMH r0386
MetaNetX MNXR152694
